Insulin sensitizer
KEGG drug group DG01685

Class:
Antidiabetic agent

Members:
Biguanide antidiabetic
DG00112  Phenformin
D08351  Phenformin (BAN)
D08352  Phenformin hydrochloride
DG00113  Metformin
D04966  Metformin (USAN/INN)
D00944  Metformin hydrochloride (JP18/USP)  <JP/US>
DG00114  Buformin
D00595  Buformin (USAN/INN)
D02206  Buformin hydrochloride (JP18)
D04103  Etoformin hydrochloride (USAN)
PPAR gamma agonist
DG01683  Thiazolidinedione type PPAR agonist
D00395  Troglitazone (JAN/USAN/INN)
DG00116  Rosiglitazone
D08491  Rosiglitazone (INN)
D00596  Rosiglitazone maleate (JAN/USP)
DG00117  Pioglitazone
D08378  Pioglitazone (INN)
D00945  Pioglitazone hydrochloride (JP18/USP)  <JP/US>
D11923  Lobeglitazone (INN)
DG03060  Leriglitazone
D11603  Leriglitazone (USAN/INN)
D11604  Leriglitazone hydrochloride (USAN)
D03493  Ciglitazone (USAN/INN)
D03653  Darglitazone sodium (USAN)
D03941  Edaglitazone sodium (USAN)
D03996  Englitazone sodium (USAN)
D05150  Netoglitazone (USAN/INN)
D05739  Rivoglitazone (USAN/INN)
DG01732  Non-thiazolidinedione type PPAR agonist
D12484  Carfloglitazar (INN)
D01274  Tesaglitazar (JAN/USAN/INN)
D01971  Reglitazar (JAN/INN)
D04132  Farglitazar (USAN/INN)
D05091  Muraglitazar (USAN/INN)
D05397  Peliglitazar (USAN)
D06647  Sodelglitazar (USAN)
D08845  Aleglitazar (USAN)
D08949  Naveglitazar (USAN/INN)
D09350  Indeglitazar (USAN)
D09579  Arhalofenate (USAN/INN)
